Aberrant activation of the ERK1/2 signaling cascade in iCCA and its therapeutic targeting
ERK1/2 Signaling in Intrahepatic Cholangiocarcinoma: From Preclinical Advances to Therapeutic Strategies. Veronica Porreca, et al. Biology (Basel). 2025 Jul;14(7). PMC12293074, F1

Aberrant activation of the ERK1/2 signaling cascade in iCCA and its therapeutic targeting. Extracellular and intracellular stimuli can induce the hyperactivation of the ERK1/2 signaling cascade. Upon stimulation, RAS recruits and activates Raf-1 kinase, which phosphorylates MEK1/2, subsequently leading to the activation of ERK1/2 in the cytoplasm. Once phosphorylated, ERK1/2 translocates to the nucleus and regulates multiple downstream effectors involved in a wide range of cellular processes. Dysregulation of this pathway contributes to tumor growth and progression in iCCA, highlighting ERK1/2 as a promising target for molecular therapy. The figure illustrates the main components of this pathway and the small-molecule inhibitors currently under investigation to counteract aberrant ERK1/2 activation in iCCA. It also depicts the compensatory activation of the PI3K/AKT/mTORC1 pathway in response to ERK1/2 inhibition. It was created with BioRender (https://biorender.com/, accessed on 19 June 2025). Symbols: P, phosphate group; GDP, guanosine diphosphate; GTP, guanosine triphosphate

Automatic matches of the figure's words to Homo sapiens gene names (unchecked): HGF, TSC2, TSC1, SMAD2, SMAD3, RHEB, SRSF1, SOX1, EREG, EGFR, GRB2, ELK1, MUC3A, BAP1
